Pathway: L-lysine biosynthesis via DAP pathway
Organism: Rickettsia akari (strain Hartford)

Class: Amino-acid biosynthesis

Sub-pathway: (S)-tetrahydrodipicolinate from L-aspartate
Step 3 of 4: 4-hydroxy-tetrahydrodipicolinate synthase, gene dapA (A1C_03200), UniProt A8GNF1, EC 4.3.3.7
  L-aspartate 4-semialdehyde + pyruvate = (2S,4S)-4-hydroxy-2,3,4,5-tetrahydrodipicolinate + H2O + H(+) [RHEA:34171]
  Location: Cytoplasm
  Function: Catalyzes the condensation of (S)-aspartate-beta-semialdehyde [(S)-ASA] and pyruvate to 4-hydroxy-tetrahydrodipicolinate (HTPA).
  Evidence for the pathway: by sequence model
Step 4 of 4: 4-hydroxy-tetrahydrodipicolinate reductase, gene dapB (A1C_01055), UniProt A8GMB6, EC 1.17.1.8
  (S)-2,3,4,5-tetrahydrodipicolinate + NAD(+) + H2O = (2S,4S)-4-hydroxy-2,3,4,5-tetrahydrodipicolinate + NADH + H(+) [RHEA:35323]
  (S)-2,3,4,5-tetrahydrodipicolinate + NADP(+) + H2O = (2S,4S)-4-hydroxy-2,3,4,5-tetrahydrodipicolinate + NADPH + H(+) [RHEA:35331]
  Location: Cytoplasm
  Evidence for the pathway: by sequence model

Sub-pathway: LL-2,6-diaminopimelate from (S)-tetrahydrodipicolinate (succinylase route)
Step 1 of 3: 2,3,4,5-tetrahydropyridine-2,6-dicarboxylate N-succinyltransferase, gene dapD (A1C_01385), UniProt A8GMH0, EC 2.3.1.117
  (S)-2,3,4,5-tetrahydrodipicolinate + succinyl-CoA + H2O = (S)-2-succinylamino-6-oxoheptanedioate + CoA [RHEA:17325]
  Location: Cytoplasm
  Evidence for the pathway: by sequence model
Step 3 of 3: Succinyl-diaminopimelate desuccinylase, gene dapE (A1C_06750), UniProt A8GQ98, EC 3.5.1.18
  N-succinyl-(2S,6S)-2,6-diaminopimelate + H2O = (2S,6S)-2,6-diaminopimelate + succinate [RHEA:22608]
  Cofactors: Zn(2+), Co(2+)
  Evidence for the pathway: by sequence model

Sub-pathway: DL-2,6-diaminopimelate from LL-2,6-diaminopimelate
Step 1 of 1: Diaminopimelate epimerase, gene dapF (A1C_03130), UniProt A8GND7, EC 5.1.1.7
  (2S,6S)-2,6-diaminopimelate = meso-2,6-diaminopimelate [RHEA:15393]
  Location: Cytoplasm
  Function: Catalyzes the stereoinversion of LL-2,6-diaminopimelate (L,L-DAP) to meso-diaminopimelate (meso-DAP), a precursor of L-lysine and an essential component of the bacterial peptidoglycan.
  Evidence for the pathway: by sequence model
